guanosine deoxyribonucleotides de novo biosynthesis I (PWY-7226)

Organism: Pseudomonas aeruginosa PAO1
Source: PAMDB

Proteins:
Ribonucleoside-diphosphate reductase 1 subunit alpha (nrdA, PA1156); Ribonucleoside-diphosphate reductase 1 subunit beta (nrdB, PA1155); Nucleoside diphosphate kinase (ndk, PA3807)

Metabolites:
ATP; dGTP; ADP; H2O; dGDP; GDP

Reactions of these enzymes among the pathway's metabolites:
1. dGDP + Adenosine triphosphate => Adenosine diphosphate + dGTP + ADP; enzyme: Nucleoside diphosphate kinase (ndk)